Pathway figure: Synthesis and NLRP3-Inflammasome Inhibitory Activity of the Naturally Occurring Velutone F and of Its Non-Natural Regioisomeric Chalconoids
Paper: Synthesis and NLRP3-Inflammasome Inhibitory Activity of the Naturally Occurring Velutone F and of Its Non-Natural Regioisomeric Chalconoids. Tiziano De Ventura, et al. Int J Mol Sci. 2022 Aug;23(16):8957. PMC9409317, SF1

Caption: Synthetic pathway A for target compound 1. Reagents and conditions: (a) i: LDA, THF, −78 °C, succinic anhydride; ii: dil.HCl; 35%; (b) MeOH, H2SO4, 90%; (c) HC(OMe)3, p-TsOH, MeOH reflux, 36 h, 90%; (d) i: t-BuOK, THF, −78 °C; ii: dil.HCl, 62%; (e) MeI, Cs2CO3, DMF, rt, 16 h, 96%; (f) i: LiAlH4, Et2O, 12 h; ii: PCC, CH2Cl2, rt, 1.5 h, 60% two steps; (g) MeCN, MW, 135 °C, 1.5 h, 70%.
